Prss23
Organism: Mus musculus
Protein name: Serine protease 23

Receptors in cell-cell communication lists:
1. Tmem222 (Transmembrane protein 222): listed by Baccin 2020, Cain 2020, OmniPath ligrecextra, Skelly 2018; secreted ligand; curators' verdict: incorrect; PMID 16169070, 17145710